KAT2A (Homo sapiens): relations recorded in PhosphoSitePlus

KAT2A has its phosphorylation controlled by CDK4 [PMID 24870244].